Ortholog: methylthioribulose 1-phosphate dehydratase / enolase-phosphatase E1
KEGG ortholog K16054
Symbol: DEP1
EC: 4.2.1.109, 3.1.3.77

## Reactions catalysed
- S-Methyl-5-thio-D-ribulose 1-phosphate <=> 2,3-Diketo-5-methylthiopentyl-1-phosphate + H2O (R07392)
- 2,3-Diketo-5-methylthiopentyl-1-phosphate + H2O <=> 1,2-Dihydroxy-5-(methylthio)pent-1-en-3-one + Orthophosphate (R07395)

## Pathways
- Cysteine and methionine metabolism (map00270)
- Metabolic pathways (map01100)

## Modules
- Methionine salvage pathway (M00034)

## Functional classification
- Enzymes > 3. Hydrolases > 3.1  Acting on ester bonds > 3.1.3  Phosphoric-monoester hydrolases > 3.1.3.77  acireductone synthase
- Enzymes > 4. Lyases > 4.2  Carbon-oxygen lyases > 4.2.1  Hydro-lyases > 4.2.1.109  methylthioribulose 1-phosphate dehydratase

## Genes in model organisms
- Arabidopsis thaliana (thale cress): AT5G53850
- Oryza sativa japonica (Japanese rice): OsJ_33906

## Cross-references
- GO: 0046570 0043874

## References
- Pommerrenig B et al. Phloem-specific expression of Yang cycle genes and identification of novel Yang cycle enzymes in Plantago and Arabidopsis. Plant Cell 23:1904-19 (2011) doi:10.1105/tpc.110.079657
